A lipid-related gene of Escherichia coli K-12 (LIPID MAPS Proteome Database).

Summary: Octaprenyl diphosphate (OPP) synthase catalyzes the condensation reactions resulting in the formation of OPP, the isoprenoid side chain of FRAME: [More information is available at EcoCyc: EG10017].
Catalytic Activity: (2E,6E)-farnesyl diphosphate + 5 isopentenyl diphosphate = 5 diphosphate + all-trans-octaprenyl diphosphate. {ECO:0000269 PubMed:8037730}.
Cofactor: Name=Mg(2+); Xref=ChEBI:CHEBI:18420; Evidence={ECO:0000250}; Note=Binds 3 Mg(2+) ions per subunit. {ECO:0000250};
Function: Supplies octaprenyl diphosphate, the precursor for the side chain of the isoprenoid quinones ubiquinone and menaquinone. {ECO:0000269 PubMed:8037730}.
Similarity: Belongs to the FPP/GGPP synthase family. {ECO:0000305}.
KEGG pathways: Biosynthesis of secondary metabolites; Terpenoid backbone biosynthesis
BioCyc pathways: octaprenyl diphosphate biosynthesis; polyisoprenoid biosynthesis (E. coli); superpathway of chorismate metabolism; superpathway of demethylmenaquinol-8 biosynthesis; superpathway of menaquinol-8 biosynthesis I; superpathway of ubiquinol-8 biosynthesis (prokaryotic)
GO function: identical protein binding (IPI); metal ion binding (IEA); prenyltransferase activity (IDA)
GO process: polyprenol biosynthetic process (IMP); ubiquinone biosynthetic process (IMP)
Domains: Isoprenoid synthase domain; Polyprenyl synthetase; Polyprenyl synthetase-related

Together, these records describe ispB, octaprenyl diphosphate synthase (Escherichia coli K-12).